probable histidine/phenylalanine ammonia-lyase (PA5093)

Organism: Pseudomonas aeruginosa PAO1
Location: Cytoplasmic
General function: biosynthetic process
Specific function: catalytic activity, ammonia-lyase activity

Gene Ontology
Function: catalytic activity; ammonia-lyase activity
Process: biosynthetic process